Candidate Homo sapiens genes, from OCR of the figure and alias matching: STAT2, STAT3, STAT1

Caption: Proinflammatory and anti-inflammatory effects of IFN-β in CF: (A) IFN-β triggers JAK/STATsignaling pathway activation (STAT1, STAT3, and STAT3 proteins). (1) IFN-β induces a pro-inflammatory response in the CF through STAT1 protein activation (green arrows), characterized by increased expression of the chemokines IP-10 and MCP-1, as well as (2) increased neutrophil migration, favored by chemokines released from CF.
Paper: IFN-β Plays Both Pro- and Anti-inflammatory Roles in the Rat Cardiac Fibroblast Through Differential STAT Protein Activation. Samir Bolívar, et al. Front Pharmacol. 2018;9:1368. PMC6280699, FIGURE 8
Pathway figure: Proinflammatory and anti-inflammatory effects of IFNB in CF: (A) IFNB triggers JAK/STATsignaling pathway activation (STAT1, STAT3, and STAT3 proteins)
